Reaction: 2 PMF [side 1] + NADH [side 1] + menaquinone-8 [side 1] + H(+) [side 1] = 2 PMF [side 2] + menaquinol-8 [side 1] + NAD(+) [side 1]
Mass and charge balanced. Transport between compartments.
Compounds:
- PMF (MNXM01; mnx:PMF), H, charge 1, SMILES [H+]
- NADH (MNXM10; chebi:57945), C21H27N7O14P2, charge -2, SMILES NC(=O)C1=CN([C@@H]2O[C@H](COP(=O)([O-])OP(=O)([O-])OC[C@H]3O[C@@H](N4C=NC5=C4N=CN=C5N)[C@H](O)[C@@H]3O)[C@@H](O)[C@H]2O)C=CC1
- menaquinone-8 (MNXM1370054; chebi:44027), C51H72O2, charge 0, SMILES CC(C)=CCC/C(C)=C/CC/C(C)=C/CC/C(C)=C/CC/C(C)=C/CC/C(C)=C/CC/C(C)=C/CC/C(C)=C/CC1=C(C)C(=O)C2=C(C=CC=C2)C1=O
- H(+) (MNXM1; mnx:PROTON), H, charge 1, SMILES [H+]
- menaquinol-8 (MNXM1368770; chebi:61684), C51H74O2, charge 0, SMILES CC(C)=CCC/C(C)=C/CC/C(C)=C/CC/C(C)=C/CC/C(C)=C/CC/C(C)=C/CC/C(C)=C/CC/C(C)=C/CC1=C(C)C(O)=C2C=CC=CC2=C1O
- NAD(+) (MNXM8; chebi:57540), C21H26N7O14P2, charge -1, SMILES NC(=O)C1=CC=C[N+]([C@@H]2O[C@H](COP(=O)([O-])OP(=O)([O-])OC[C@H]3O[C@@H](N4C=NC5=C4N=CN=C5N)[C@H](O)[C@@H]3O)[C@@H](O)[C@H]2O)=C1

The same reaction in each source database:
- ModelSEED: NADH [inside] + 3 H+ [inside] + Menaquinone 8 [inside] = NAD [inside] + 2 H+ [outside] + Menaquinol 8 [inside]
- VMH: 3 h [cytosol] + Nicotinamide adenine dinucleotide - reduced [cytosol] + Menaquinone 8 [cytosol] => Nicotinamide adenine dinucleotide [cytosol] + 2 h [extracellular] + Menaquinol 8 [cytosol]
- VMH: 3 h [cytosol] + Nicotinamide adenine dinucleotide - reduced [cytosol] + Menaquinone 8 [cytosol] => Nicotinamide adenine dinucleotide [cytosol] + 2 h [periplasm] + Menaquinol 8 [cytosol]

Names: NADH dehydrogenase (menaquinone-8 & 2 protons); NADH7
EC numbers: 1.6.5.3 (Transferred entry: 7.1.1.2)
Source identifiers: ModelSEED rxn10123, VMH NADH7, VMH NADH7pp
MetaNetX MNXR195513
